Pentose phosphate pathway in Halobacterium salinarum (strain ATCC 700922 / JCM 11081 / NRC-1) (Halobacterium halobium)

Class: Carbohydrate degradation

Sub-pathway: D-ribose 5-phosphate from D-ribulose 5-phosphate (non-oxidative stage)
Step 1 of 1: Ribose-5-phosphate isomerase A, gene rpiA (VNG_2272G), UniProt Q9HN33, EC 5.3.1.6
  aldehydo-D-ribose 5-phosphate = D-ribulose 5-phosphate [RHEA:14657]
  Function: Catalyzes the reversible conversion of ribose-5-phosphate to ribulose 5-phosphate.
  Evidence for the pathway: by sequence model
